EFCAB14 (Homo sapiens): relations recorded in Comparative Toxicogenomics Database
This database curates links between chemicals and genes. Its gene-to-gene pairs are inferred by rule, often only because both genes are linked to the same chemical, so the cited papers may not show a direct effect.

EFCAB14 has its expression controlled by NOG [PMID 27188386].
EFCAB14 is affected by Delta(9)-tetrahydrocannabinol [PMID 29691375]; N(alpha)-methyl-L-tryptophan [PMID 31054353]; Selenium [PMID 19244175]; Vitamin E [PMID 19244175]; aristolochic acid A [PMID 33212167]; benzo[a]pyrene [PMID 26238291, 32717239]; disodium selenite [PMID 18175754]; dorsomorphin [PMID 27188386]; glycidyl methacrylate [PMID 36641056]; ochratoxin A [PMID 30559759]; paracetamol [PMID 21420995]; phenylmercury acetate [PMID 26272509, 27188386]; sodium arsenite [PMID 29319823]; sunitinib [PMID 31533062]; thimerosal [PMID 27188386]; valproic acid [PMID 23179753, 28001369, 29154799]; vorinostat [PMID 27188386].